ophiopogonin D
Homo sapiens, Comparative Toxicogenomics Database, MeSH C046996

Ophiopogonin D results in decreased expression of protein:
- BCL2, HMOX1, NFE2L2, SRL (PMID 35905946)

Ophiopogonin D results in increased expression of protein:
- BAX, MAP1LC3B, PINK1 (PMID 35905946)

Interactions in context:
- ITGB1 protein inhibits the reaction [ophiopogonin D inhibits the reaction [TGFB1 protein results in increased phosphorylation of AKT1 protein]] (PMID 32818624)
- ophiopogonin D inhibits the reaction [TGFB1 protein results in increased phosphorylation of AKT1 protein] (PMID 32818624)
- 3-(2,4-dichloro-5-methoxyphenyl)-2-sulfanyl-4(3H)-quinazolinone inhibits the reaction [ophiopogonin D results in increased expression of BAX protein] (PMID 35905946)
- 3-(2,4-dichloro-5-methoxyphenyl)-2-sulfanyl-4(3H)-quinazolinone inhibits the reaction [ophiopogonin D results in decreased expression of BCL2 protein] (PMID 35905946)
- ITGB1 protein inhibits the reaction [ophiopogonin D inhibits the reaction [TGFB1 protein results in decreased expression of CDH1 protein]] (PMID 32818624)
- ophiopogonin D inhibits the reaction [TGFB1 protein results in decreased expression of CDH1 protein] (PMID 32818624)
- ITGB1 protein inhibits the reaction [ophiopogonin D inhibits the reaction [TGFB1 protein results in increased expression of CDH2 protein]] (PMID 32818624)
- ophiopogonin D inhibits the reaction [TGFB1 protein results in increased expression of CDH2 protein] (PMID 32818624)
- ITGB1 protein inhibits the reaction [ophiopogonin D inhibits the reaction [TGFB1 protein results in increased expression of and affects the localization of CTNNB1 protein]] (PMID 32818624)
- ophiopogonin D inhibits the reaction [TGFB1 protein results in increased expression of and affects the localization of CTNNB1 protein] (PMID 32818624)
- ITGB1 protein inhibits the reaction [ophiopogonin D inhibits the reaction [TGFB1 protein results in increased expression of MMP9 protein]] (PMID 32818624)
- ITGB1 protein inhibits the reaction [ophiopogonin D inhibits the reaction [TGFB1 protein results in increased expression of VIM protein]] (PMID 32818624)
- ITGB1 protein inhibits the reaction [ophiopogonin D inhibits the reaction [TGFB1 protein results in increased phosphorylation of PTK2 protein]] (PMID 32818624)
- ITGB1 protein inhibits the reaction [ophiopogonin D inhibits the reaction [TGFB1 protein results in increased phosphorylation of SRC protein]] (PMID 32818624)
- ophiopogonin D inhibits the reaction [TGFB1 protein results in increased expression of ITGB1 protein] (PMID 32818624)
- 3-(2,4-dichloro-5-methoxyphenyl)-2-sulfanyl-4(3H)-quinazolinone inhibits the reaction [ophiopogonin D results in increased expression of MAP1LC3B protein] (PMID 35905946)
- [ophiopogonin D co-treated with TGFB1 protein] results in decreased expression of and results in decreased activity of MMP9 protein (PMID 32818624)
- ophiopogonin D inhibits the reaction [TGFB1 protein results in increased expression of MMP9 protein] (PMID 32818624)
- 3-(2,4-dichloro-5-methoxyphenyl)-2-sulfanyl-4(3H)-quinazolinone inhibits the reaction [ophiopogonin D results in decreased expression of NFE2L2 protein] (PMID 35905946)
- 3-(2,4-dichloro-5-methoxyphenyl)-2-sulfanyl-4(3H)-quinazolinone inhibits the reaction [ophiopogonin D results in increased expression of PINK1 protein] (PMID 35905946)
- ophiopogonin D inhibits the reaction [TGFB1 protein results in increased phosphorylation of PTK2 protein] (PMID 32818624)
- ophiopogonin D inhibits the reaction [TGFB1 protein results in increased phosphorylation of SRC protein] (PMID 32818624)
- ophiopogonin D inhibits the reaction [TGFB1 protein results in increased expression of VIM protein] (PMID 32818624)

Effects on cell and tissue processes:
- [ophiopogonin D co-treated with TGFB1 protein] results in increased apoptotic process, in Breast, Cell Line, Tumor (PMID 32818624)
- ITGB1 protein inhibits the reaction [ophiopogonin D inhibits the reaction [TGFB1 protein results in increased cell chemotaxis]], in Breast, Cell Line, Tumor (PMID 32818624)
- MMP9 protein inhibits the reaction [ophiopogonin D inhibits the reaction [TGFB1 protein results in increased cell chemotaxis]], in Breast, Cell Line, Tumor (PMID 32818624)
- ophiopogonin D inhibits the reaction [TGFB1 protein results in increased cell chemotaxis], in Breast, Cell Line, Tumor (PMID 32818624)
- ophiopogonin D results in decreased cellular metabolic process, in Breast, Cell Line, Tumor (PMID 32818624)
- ophiopogonin D results in increased detection of oxidative stress, in Myocytes, Cardiac (PMID 35905946)
- ophiopogonin D results in increased positive regulation of apoptotic process, in Myocytes, Cardiac (PMID 35905946)
- ophiopogonin D results in increased positive regulation of mitophagy in response to mitochondrial depolarization, in Myocytes, Cardiac (PMID 35905946)
- ITGB1 protein inhibits the reaction [ophiopogonin D inhibits the reaction [TGFB1 protein results in increased wound healing, spreading of cells]], in Breast, Cell Line, Tumor (PMID 32818624)
- MMP9 protein inhibits the reaction [ophiopogonin D inhibits the reaction [TGFB1 protein results in increased wound healing, spreading of cells]], in Breast, Cell Line, Tumor (PMID 32818624)
- ophiopogonin D inhibits the reaction [TGFB1 protein results in increased wound healing, spreading of cells], in Breast, Cell Line, Tumor (PMID 32818624)
